Organism: Chlorobium phaeobacteroides (strain BS1)

Sub-pathway: L-glutamate 5-semialdehyde from L-glutamate
Step 2 of 2: Gamma-glutamyl phosphate reductase, gene proA (Cphamn1_0861), UniProt B3EPD4, EC 1.2.1.41
  L-glutamate 5-semialdehyde + phosphate + NADP(+) = L-glutamyl 5-phosphate + NADPH + H(+) [RHEA:19541]
  Location: Cytoplasm
  Function: Catalyzes the NADPH-dependent reduction of L-glutamate 5-phosphate into L-glutamate 5-semialdehyde and phosphate. The product spontaneously undergoes cyclization to form 1-pyrroline-5-carboxylate.
  Evidence for the pathway: by sequence model

Pathway: L-proline biosynthesis (amino-acid biosynthesis) in Chlorobium phaeobacteroides (strain BS1).
